Caption: The dotted arrow indicates the synthesis pathway of indigo and indirubin; The number represents the number of candidate genes, and the red and green respectively represent the up-regulation and down-regulation of genes before and after the freezing blue-changing treatment. (ASA, anthranilate synthase alpha; ASB, anthranilate synthase beta; PAI, phosphoribosylanthranilate isomerase; IGP, indole-3-glycerolphosphate synthase; TSA, tryptophan synthase alpha; CYP, cytochrome P450 enzymes; UGT, uridine diphosphate glucosyltransferase; GLU, β-D-glucosidase genes).
Paper: Integration of the metabolome and transcriptome reveals indigo biosynthesis in Phaius flavus flowers under freezing treatment. Yi-Ming Zhang, et al. PeerJ. 2022;10:e13106. PMC8929171, F5
Pathway figure: Biosynthetic pathway of indigo compounds in P. flavus predicted based on the results of transcriptome annotation
